Regulon: RbsR regulon
Organism: Vibrio parahaemolyticus RIMD 2210633
Source: RegPrecise 3
Regulator type: Transcription factor
Regulation mode: repressor
Size: 6 genes in 1 operons
Method: comparative genomics reconstruction; positions are relative to the first gene's start codon
Biological process: Ribose utilization
Effector: Ribose
Regulator family: LacI
Regulator locus tag: VPA1082
Regulog: RbsR - Vibrionales

Regulated operons:
- rbsD-rbsA-rbsC-rbsB-rbsK-rbsR. Sites: CCATCGAAACGTTTCGATGA at -226 (score 7); GCATCGAAACGTTTCGATGA at -96 (score 6.7). Genes: rbsD (VPA1087): D-ribose pyranase (D-ribose mutarotase) (EC 5.5.1.n1); rbsA (VPA1086): Ribose ABC transport system, ATP-binding protein RbsA (TC 3.A.1.2.1); rbsC (VPA1085): Ribose ABC transport system, permease protein RbsC (TC 3.A.1.2.1); rbsB (VPA1084): Ribose ABC transport system, periplasmic ribose-binding protein RbsB (TC 3.A.1.2.1); rbsK (VPA1083): Ribokinase (EC 2.7.1.15); rbsR (VPA1082): Transcriptional repressor of ribose utilization, LacI family.
